Fatty acid degradation in Escherichia coli
Subsystem of Escherichia coli str. B substr. BL21(DE3) (BioModels MODEL2408040002), a genome-scale metabolic model of Escherichia coli. It holds 24 reactions and 6 genes.
The model assigns no subsystems; reactions are grouped by the KEGG pathway of their KEGG reaction, so a group may be only a fragment of its pathway.

1. 3-hydroxyacyl-CoA dehydrogenase (3-oxododecanoyl-CoA) (HACD5), EC 1.1.1.211, 1.1.1.35
   3-Oxododecanoyl-CoA + H+ + NADH ⇌ (S)-3-Hydroxydodecanoyl-CoA + NAD+  (cytosol)
   Genes: fadB [ECD_03737] or fadJ [ECD_02265]

2. 3-hydroxyacyl-CoA dehydratase (3-hydroxydodecanoyl-CoA) (ECOAH5), EC 4.2.1.17, 4.2.1.74
   (S)-3-Hydroxydodecanoyl-CoA ⇌ Trans-Dodec-2-enoyl-CoA + H2O  (cytosol)
   Genes: fadJ [ECD_02265] or fadB [ECD_03737]

3. Acyl-CoA dehydrogenase (dodecanoyl-CoA) (ACOAD5f), EC 1.3.3.6, 1.3.8.7, 1.3.8.8, 1.3.99.-, 1.3.99.3
   Dodecanoyl-CoA (n-C12:0CoA) + FAD ⇌ Trans-Dodec-2-enoyl-CoA + FADH2  (cytosol)
   Genes: fadE [ECD_00216]

4. Acetyl-CoA C-acyltransferase (tetradecanoyl-CoA) (r) (ACACT7r), EC 2.3.1.155, 2.3.1.16, 2.3.1.9
   Acetyl-CoA + Tetradecanoyl-CoA (n-C14:0CoA) ⇌ 3-Oxohexadecanoyl-CoA + CoA  (cytosol)
   Genes: fadI [ECD_02266] or fadA [ECD_03736]

5. 3-hydroxyacyl-CoA dehydrogenase (3-oxohexadecanoyl-CoA) (HACD7), EC 1.1.1.211, 1.1.1.35
   3-Oxohexadecanoyl-CoA + H+ + NADH ⇌ (S)-3-Hydroxyhexadecanoyl-CoA + NAD+  (cytosol)
   Genes: fadJ [ECD_02265] or fadB [ECD_03737]

6. 3-hydroxyacyl-CoA dehydratase (3-hydroxyhexadecanoyl-CoA) (ECOAH7), EC 4.2.1.17, 4.2.1.74
   (S)-3-Hydroxyhexadecanoyl-CoA ⇌ H2O + Trans-Hexadec-2-enoyl-CoA  (cytosol)
   Genes: fadJ [ECD_02265] or fadB [ECD_03737]

7. Acyl-CoA dehydrogenase (hexadecanoyl-CoA) (ACOAD7f), EC 1.3.3.6, 1.3.8.7, 1.3.8.8, 1.3.8.9, 1.3.99.-, 1.3.99.3
   FAD + Palmitoyl-CoA (n-C16:0CoA) ⇌ FADH2 + Trans-Hexadec-2-enoyl-CoA  (cytosol)
   Genes: fadE [ECD_00216]

8. Acetyl-CoA C-acyltransferase (butanoyl-CoA) (r) (ACACT2r), EC 2.3.1.16, 2.3.1.9
   Acetyl-CoA + Butanoyl-CoA ⇌ 3-Oxohexanoyl-CoA + CoA  (cytosol)
   Genes: fadI [ECD_02266] or fadA [ECD_03736]

9. 3-hydroxyacyl-CoA dehydrogenase (3-oxohexanoyl-CoA) (HACD2), EC 1.1.1.211, 1.1.1.35
   3-Oxohexanoyl-CoA + H+ + NADH ⇌ (S)-3-Hydroxyhexanoyl-CoA + NAD+  (cytosol)
   Genes: fadB [ECD_03737] or fadJ [ECD_02265]

10. 3-hydroxyacyl-CoA dehydratase (3-hydroxyhexanoyl-CoA) (ECOAH2), EC 4.2.1.17, 4.2.1.74
   (S)-3-Hydroxyhexanoyl-CoA ⇌ H2O + Trans-Hex-2-enoyl-CoA  (cytosol)
   Genes: fadJ [ECD_02265] or fadB [ECD_03737]

11. Acetyl-CoA C-acyltransferase (octanoyl-CoA) (r) (ACACT4r), EC 2.3.1.16, 2.3.1.9
   Acetyl-CoA + Octanoyl-CoA (n-C8:0CoA) ⇌ 3-Oxodecanoyl-CoA + CoA  (cytosol)
   Genes: fadI [ECD_02266] or fadA [ECD_03736]

12. 3-hydroxyacyl-CoA dehydrogenase (3-oxodecanoyl-CoA) (HACD4), EC 1.1.1.211, 1.1.1.35
   3-Oxodecanoyl-CoA + H+ + NADH ⇌ (S)-3-Hydroxydecanoyl-CoA + NAD+  (cytosol)
   Genes: fadB [ECD_03737] or fadJ [ECD_02265]

13. 3-hydroxyacyl-CoA dehydratase (3-hydroxydecanoyl-CoA) (ECOAH4), EC 4.2.1.17, 4.2.1.74
   (S)-3-Hydroxydecanoyl-CoA ⇌ Trans-Dec-2-enoyl-CoA + H2O  (cytosol)
   Genes: fadJ [ECD_02265] or fadB [ECD_03737]

14. Acetyl-CoA C-acyltransferase (dodecanoyl-CoA) (r) (ACACT6r), EC 2.3.1.16, 2.3.1.9
   Acetyl-CoA + Dodecanoyl-CoA (n-C12:0CoA) ⇌ 3-Oxotetradecanoyl-CoA + CoA  (cytosol)
   Genes: fadI [ECD_02266] or fadA [ECD_03736]

15. 3-hydroxyacyl-CoA dehydrogenase (3-oxotetradecanoyl-CoA) (HACD6), EC 1.1.1.211, 1.1.1.35
   3-Oxotetradecanoyl-CoA + H+ + NADH ⇌ (S)-3-Hydroxytetradecanoyl-CoA + NAD+  (cytosol)
   Genes: fadB [ECD_03737] or fadJ [ECD_02265]

16. 3-hydroxyacyl-CoA dehydratase (3-hydroxytetradecanoyl-CoA) (ECOAH6), EC 4.2.1.17, 4.2.1.74
   (S)-3-Hydroxytetradecanoyl-CoA ⇌ H2O + Trans-Tetradec-2-enoyl-CoA  (cytosol)
   Genes: fadJ [ECD_02265] or fadB [ECD_03737]

17. Acyl-CoA dehydrogenase (tetradecanoyl-CoA) (ACOAD6f), EC 1.3.3.6, 1.3.8.7, 1.3.8.8, 1.3.8.9, 1.3.99.-, 1.3.99.3
   FAD + Tetradecanoyl-CoA (n-C14:0CoA) ⇌ FADH2 + Trans-Tetradec-2-enoyl-CoA  (cytosol)
   Genes: fadE [ECD_00216]

18. 3-hydroxyacyl-CoA dehydrogenase (3-oxooctanoyl-CoA) (HACD3), EC 1.1.1.211, 1.1.1.35
   3-Oxooctanoyl-CoA + H+ + NADH ⇌ (S)-3-Hydroxyoctanoyl-CoA + NAD+  (cytosol)
   Genes: fadB [ECD_03737] or fadJ [ECD_02265]

19. 3-hydroxyacyl-CoA dehydratase (3-hydroxyoctanoyl-CoA) (ECOAH3), EC 4.2.1.17, 4.2.1.74
   (S)-3-Hydroxyoctanoyl-CoA ⇌ H2O + Trans-Oct-2-enoyl-CoA  (cytosol)
   Genes: fadJ [ECD_02265] or fadB [ECD_03737]

20. Acyl-CoA dehydrogenase (octanoyl-CoA) (ACOAD3f), EC 1.3.3.6, 1.3.8.7, 1.3.8.8, 1.3.99.-, 1.3.99.3
   FAD + Octanoyl-CoA (n-C8:0CoA) ⇌ FADH2 + Trans-Oct-2-enoyl-CoA  (cytosol)
   Genes: fadE [ECD_00216]

21. Acetyl-CoA C-acetyltransferase (ACACT1r), EC 2.3.1.9
   2 Acetyl-CoA ⇌ Acetoacetyl-CoA + CoA  (cytosol)
   Genes: fadI [ECD_02266] or atoB [ECD_02151] or fadA [ECD_03736]

22. 3-hydroxyacyl-CoA dehydrogenase (acetoacetyl-CoA) (HACD1), EC 1.1.1.35
   Acetoacetyl-CoA + H+ + NADH ⇌ (S)-3-Hydroxybutanoyl-CoA + NAD+  (cytosol)
   Genes: fadB [ECD_03737] or fadJ [ECD_02265]

23. 3-hydroxyacyl-CoA dehydratase (3-hydroxybutanoyl-CoA) (ECOAH1), EC 4.2.1.150, 4.2.1.17, 4.2.1.55
   (S)-3-Hydroxybutanoyl-CoA ⇌ Crotonoyl-CoA + H2O  (cytosol)
   Genes: fadJ [ECD_02265] or fadB [ECD_03737]

24. Acyl-CoA dehydrogenase (butanoyl-CoA) (ACOAD1f), EC 1.3.3.6, 1.3.8.1, 1.3.8.7, 1.3.99.-, 1.3.99.3
   Butanoyl-CoA + FAD → Crotonoyl-CoA + FADH2  (cytosol)
   Genes: fadE [ECD_00216]

Genes: fadJ, fadB, fadI, fadA, atoB, fadE